The Mg2+ Transporter-E (MgtE) Family (TC 1.A.26)

Transporter Classification Database family. Class 1: Channels/Pores; subclass 1.A: α-Type Channels. 12 transport systems.

1.A.26.1.1  Mg2+, Co2+ transporter, MgtE/SLC41 (Smith et al. 1995).
  Example: MgtE of Bacillus firmus (Q45121) [Gram-positive bacteria]
  Substrates: magnesium(2+), cobalt(2+)
  Protein: Q45121 - MgtE - Bacillus firmus - 5 TMS - Membrane / Multi-pass membrane protein
  PMIDs: 7868596
  Pfam: PF00571, PF01769

1.A.26.1.2  The Mg2+ transporter, MgtE. The crystal structure of the N-terminal hydrophilic domain has been determined to 2.3 Å resolution (Hattori et al., 2007) (>50% identical to 9.A.19.1.1), while the C-terminal transmembrane domain has been determined at 2.2 Å resolution (Takeda et al. 2014). The structure reveals a homodimer with the channel at the interface of the two subunits. There is a plug helix connecting the two domains, and the cytoplasmic domain possesses multiple Mg2+ binding sites at the cytoplasmic face that can bind Mg2+, Mn2+ and Ca2+. Dissociation of Mg2+ ions from the cytoplasmic domain induces structural changes in the cytoplasmic domain, leading to channel opening (Wang et al. 2023). Novel crystal structures of the Mg2+-bound MgtE cytoplasmic domains from two different bacterial species, Chryseobacterium hispalense and Clostridiales bacterium allowed identification of multiple Mg2+ binding sites, including ones that were not observed in the previous MgtE structure. These structures reveal the conservation and diversity of the cytoplasmic Mg2+ binding site in MgtE family proteins (Wang et al. 2023).
  Example: MgtE of Thermus thermophilus (Q5SMG8) [Bacteria]
  Substrates: calcium(2+), magnesium(2+), manganese(2+)
  Protein: mgtE (Q5SMG8) - Magnesium transporter MgtE - Thermus thermophilus (strain ATCC 27634 / DSM 579 / HB8) - 5 TMS - Cell membrane / Multi-pass membrane protein
  Structures: 2YVX, 2YVY, 2YVZ, 2ZY9, 4U9L, 4U9N, 4WIB, 5X9G, 5X9H
  PMIDs: 17700703
  Pfam: PF00571, PF01769, PF03448

1.A.26.1.3  The MgtE Mg2+ transporter. Its expression can compensate a TrpM7 deficiency in vertebrate B-cells (Sahni et al. 2012).
  Example: MgtE of Bacillus subtilis [Firmicutes]
  Substrates: magnesium(2+)
  Protein: mgtE (O34442) - Magnesium transporter MgtE - Bacillus subtilis (strain 168) - 6 TMS - Cell membrane / Multi-pass membrane protein

1.A.26.1.4  Mg2+, Co2+ transporter, MgtE
  Example: MgtE of Providencia stuartii (Q52398) [Gram-negative bacteria]
  Substrates: magnesium(2+), cobalt(2+)
  Protein: VQ573_RS06085 (Q52398) - MgtE - Providencia stuartii - 4 TMS - Cell inner membrane / Multi-pass membrane protein
  PMIDs: 7868596, 7883724, 7665526
  Pfam: PF00571, PF01769

1.A.26.1.5  MgtE homologue (function unknown)
  Example: MgtE homologue of Methanobacterium thermoautotrophicum (O26717) [Archaea]
  Protein: O26717 - MgtE aka MTH620 - Methanothermobacter thermautotrophicus - 6 TMS - Cell membrane / Single-pass membrane protein
  PMIDs: 9371463
  Pfam: PF00571, PF01769

1.A.26.1.6  MgtE homologue of 469 AAs and 5 OR 6 TMSs (Pohland and Schneider 2019).
  Example: MgtE of Prochlorococcus marinus
  Substrates: magnesium(2+)
  Protein: A2C579 - Magnesium transporter MgtE - Prochlorococcus marinus (strain NATL1A) - 5 TMS - Cell membrane / Multi-pass membrane protein

1.A.26.1.7  Ferrous iron and cobalt importer, FicI, of 454 aas and 5 C-termnal TMSs. FicI may be a secondary, energy-dependent carrier for iron uptake by S. oneidensis under high Fe2+ concentrations, but it can also take up cobalt (Bennett et al. 2018).
  Example: FicI of Shewanella oneidensis
  Substrates: cobalt(2+), iron(2+)
  Protein: Q8EAE0 - Magnesium transporter MgtE - Shewanella oneidensis (strain MR-1) - 5 TMS - Cell membrane / Multi-pass membrane protein

1.A.26.2.1  Mg2+ transporter, SLC41A1 (10 TMSs; N- and C-termini inside) (Wabakken et al., 2003; Schmitz et al., 2007; Kolisek et al., 2008; Sponder et al. 2013). It has been reported to be a Na+:Mg2+ antiporter and therefore a Mg2+ efflux pump (Fleig et al. 2013). Regulated by Mg2+-dependent endosomal recycling through its N-terminal cytoplasmic domain (Mandt et al., 2011). Mutations result in a nephronophthisis (NPHP)-like ciliopathic phenotype (Hurd et al. 2013). Reviewed by Schäffers et al. 2018.
  Example: SLC41A1 of Homo sapiens [Animals]
  Substrates: magnesium(2+)
  Protein: SLC41A1 (Q8IVJ1) - Solute carrier family 41 member 1 - Homo sapiens (Human) - 11 TMS - Cell membrane / Multi-pass membrane protein
  OMIM: 610801
  PMIDs: 12810078, 17974005, 15713785
  Pfam: PF01769

1.A.26.2.2  Mg2+ transporter, SLC41A2 (11 TMSs with the N-terminus out and the C-terminus in) (Sahni et al. 2007). (63% identical to SLC41A1) See also (Wabakken et al., 2003; Schmitz et al., 2007)
  Example: SLC41A2 of Homo sapiens [Animals]
  Substrates: magnesium(2+)
  Protein: SLC41A2 (Q96JW4) - Solute carrier family 41 member 2 - Homo sapiens (Human) - 10 TMS - Cell membrane / Multi-pass membrane protein
  OMIM: 610802
  PMIDs: 14702039, 15489334, 11230166, 16984228
  Pfam: PF01769

1.A.26.2.3  Solute carrier protein (SLC) 41A3. The gene is upregulated when mice are given a Mg2+ deficient diet (de Baaij et al. 2013). SLC41A3 knockout mice develop abnormal locomotor coordination. It is an established Mg2+ transporter involved in mitochondrial Mg2+ homeostasis (Schäffers et al. 2018).
  Example: SLC41A3 of Homo sapiens [Animals]
  Substrates: magnesium(2+)
  Protein: SLC41A3 (Q96GZ6) - Solute carrier family 41 member 3 - Homo sapiens (Human) - 10 TMS - Cell membrane / Multi-pass membrane protein
  PMIDs: 14702039, 16641997, 15489334
  Pfam: PF01769

1.A.26.2.4  MagT or MgtE of 503 aas and 12 TMSs in a 3 + 6 + 3 arrangement. According to CDD, the domain order is: MgtE_N, a CBS pair (two repeats) and an MgtE domain.
  Example: MagT of Caenorhabditis elegans
  Substrates: magnesium(2+)
  Protein: ZK185.2 (O44196) - ZK185.2 - Caenorhabditis elegans - 12 TMS

1.A.26.3.1  MgtE of 251 aas and 5 TMSs
  Example: MgtE of Natrinema gari
  Substrates: magnesium(2+)
  Protein: L9YYI5 - MgtE integral membrane region - Natrinema gari JCM 14663 - 5 TMS